MNXR101859: Nicotinic acid 6 Hydroxylase

Reaction: 2 nicotinate + O2 = 2 6-hydroxynicotinate
Mass and charge balanced.
Compounds:
- nicotinate (MNXM274; chebi:32544), C6H4NO2, charge -1, SMILES O=C([O-])C1=CN=CC=C1
- O2 (MNXM735438; chebi:15379), O2, charge 0, SMILES O=O
- 6-hydroxynicotinate (MNXM773; chebi:57664), C6H4NO3, charge -1, SMILES O=C([O-])C1=CC=C(O)N=C1

The same reaction in each source database:
- BiGG NACHY (Nicotinic acid 6 Hydroxylase): 6-Hydroxynicotinate = Nicotinate + 0.5 O2 O2
- ModelSEED rxn12747 (Nicotinic acid 6-Hydroxylase; NACHY): 0.5 O2 + Niacin = 6-Hydroxynicotinate
